Pathway figure: Summary of radiation-induced persistent alterations of IGF1 and leptin signaling pathways observed in our study
Paper: Protracted Upregulation of Leptin and IGF1 is Associated with Activation of PI3K/Akt and JAK2 Pathway in Mouse Intestine after Ionizing Radiation Exposure. Shubhankar Suman, et al. Int J Biol Sci. 2015;11(3):274-283. PMC4323367, Figure 7
Candidate Homo sapiens genes, from OCR of the figure and alias matching: IGF1R, IGF1, JAK2, IRS1

Caption: Summary of radiation-induced persistent alterations of IGF1 and leptin signaling pathways observed in our study. Radiation exposure was associated with decreased IGFBP3, increased IGF1 and IGF1R, and activation of PI3K/Akt pathway via IRS1. Radiation exposure also decreased adiponectin and Adipo-R, increased leptin and Ob-R, and activated JAK2 pathway. Adiponectin antagonizes IGF1 and leptin, and decreased adiponectin and its receptors are expected to further promote IGF1 and leptin signaling through reduced antagonism. There is also existence of crosstalk between JAK2 and PI3K/Akt via IRS1 and combined activation of these two pathways is contributing to intestinal cell proliferation with potential for intestinal disorder and colon cancer.
